Regulon: BgrT1 regulon
Species: Bifidobacterium dentium Bd1
Database: RegPrecise 3
Biological process: Beta-glucosides utilization
Regulator family: TetR
Regulator locus tag: BDP_1658
Regulog: BgrT1 - Bifidobacteriaceae
Regulator type: Transcription factor
Size: 2 genes in 2 operons
Method: comparative genomics reconstruction; positions are relative to the first gene's start codon

Regulated operons:
- bgrT1. Site: ACCAACCGATTGGTAGGT at -141 (score 6.5). Genes: bgrT1 (BDP_1658): Predicted beta-glucoside specific transcriptional regulator, TetR family.
- bglX1. Site: ACCTACCAATCGGTTGGT at -65 (score 6.5). Genes: bglX1 (BDP_1657): Beta-glucosidase (EC 3.2.1.21).
